Pathway: glycolysis
Organism: Natranaerobius thermophilus (strain ATCC BAA-1301 / DSM 18059 / JW/NM-WN-LF)

Class: Carbohydrate degradation

Sub-pathway: D-glyceraldehyde 3-phosphate and glycerone phosphate from D-glucose
Step 3 of 4: ATP-dependent 6-phosphofructokinase, gene pfkA (Nther_2004), UniProt B2A6Y0, EC 2.7.1.11
  beta-D-fructose 6-phosphate + ATP = beta-D-fructose 1,6-bisphosphate + ADP + H(+) [RHEA:16109]
  Cofactors: Mg(2+)
  Regulation: Allosterically activated by ADP and other diphosphonucleosides, and allosterically inhibited by phosphoenolpyruvate.
  Location: Cytoplasm
  Evidence for the pathway: by sequence model

Sub-pathway: D-glyceraldehyde 3-phosphate from glycerone phosphate
Step 1 of 1: Triosephosphate isomerase, gene tpiA (Nther_2017), UniProt B2A6Z3, EC 5.3.1.1
  D-glyceraldehyde 3-phosphate = dihydroxyacetone phosphate [RHEA:18585]
  Location: Cytoplasm
  Evidence for the pathway: by sequence model

Sub-pathway: pyruvate from D-glyceraldehyde 3-phosphate
Step 4 of 5: Enolase, gene eno (Nther_2015), UniProt B2A6Z1, EC 4.2.1.11
  (2R)-2-phosphoglycerate = phosphoenolpyruvate + H2O [RHEA:10164]
  Cofactors: Mg(2+)
  Location: Cytoplasm. Secreted. Cell surface
  Evidence for the pathway: by sequence model
